6-chloro-2-(1-piperazinyl)pyrazine
Rattus norvegicus, Comparative Toxicogenomics Database, MeSH C014896

Interactions in context:
- 6-chloro-2-(1-piperazinyl)pyrazine binds to and results in increased activity of HTR2C protein (PMID 16521035)
